N-(2-hydroxypropyl)methacrylamide co-polymer-doxorubicin conjugate
Homo sapiens, Comparative Toxicogenomics Database, MeSH C482378

N-(2-hydroxypropyl)methacrylamide co-polymer-doxorubicin conjugate affects the localization of protein:
- AIFM1, CYCS (PMID 16749867)

N-(2-hydroxypropyl)methacrylamide co-polymer-doxorubicin conjugate results in increased expression of protein:
- BAD, BAX (PMID 16749867)

N-(2-hydroxypropyl)methacrylamide co-polymer-doxorubicin conjugate results in decreased expression of protein:
- BCL2, BCL2L1 (PMID 16749867)
